RNF222: innate immunity interactions
Curated in InnateDB. Organism: Homo sapiens.

RNF2 interacts with RNF222 (physical association). anti bait coimmunoprecipitation, epithelial cell, prostate gland, PMID 24457600; affinity chromatography technology, PMID 24457600